FXR-mediated pathways in angiogenesis, vasodilation and fibrosis during portal hypertension
Research progress on signaling pathways in cirrhotic portal hypertension. Wen Xu, et al. World J Clin Cases. 2018 Sep 26;6(10):335-343. PMC6163134, Figure 3

FXR-mediated pathways in angiogenesis, vasodilation and fibrosis during portal hypertension. FXR pathway: FXR agonist enhances the expression of FXR, which enhances the expression of DDAH-1 and GTP cyclohydrolase-1. DDAH-1 can reduce the levels of ADMA and upregulate the expression of eNOS. GTP cyclohydrolase-1 can increase the expression of BH4. This synergistic enhancement of eNOS and BH4 activity has improved nitric oxide-mediated sinus endothelial function. In addition, FXR agonism reduces the inflammatory response by reducing the expression of iNOS and cyclooxygenase 2 to improve PHT. FXR agonism decreases the expression of endothelin-1 and then inhibits HSC proliferation and extracellular matrix synthesis, which can ameliorate fibrosis. Repressed endothelin-1 can increase the production of cystathionase-mediated hydrogen sulfide, which can cause vasodilation. ADMA: Asymmetric dimethylarginine; BH4: Tetrahydrobiopterin; DDAH-1: Dimethylarginine dimethylamidohydrolase-1; ECM: Extracellular matrix; eNOS: Endothelial nitric oxide synthase; FXR: Farnesoid X receptor; GCH-1: GTP cyclohydrolase-1; H2S: Hydrogen sulfide; HSC: Hepatic stellate cell; iNOS: Inducible nitric oxide synthase; NO: Nitric Oxide; SHR: Small heterodimer partner.
